MNXR185490: leukotriene-B4 20-monooxygenase

Reaction: (+)-alpha-tocopherol + Reduced flavin + O2 = Flavin + 13-hydroxy-alpha-tocopherol + H2O
Not balanced or not checked.
EC numbers: 1.14.14.94 (leukotriene-B4 20-monooxygenase)

The same reaction in each source database:
- ModelSEED rxn44021: O2 + Vitamin E + Reduced flavin = H2O + H+ + Flavin + 13'-OH-alpha-tocopherol
